Transport systems of one family in the Transporter Classification Database (Putative transport proteins).

Substrates: protein

Together, these records describe The Triggering Receptor Expressed on Myeloid Cells 2 (TREM2) Family (TC 9.B.420).